Tissue-type plasminogen activator modulates macrophage M2 to M1 phenotypic change through annexin A2-mediated NFKB pathway
Tissue-type plasminogen activator modulates macrophage M2 to M1 phenotypic change through annexin A2-mediated NF-κB pathway. Ling Lin, et al. Oncotarget. 2017 Oct 20;8(50):88094-88103. PMC5675696, F6

tPA binds to annexin A2 and induces the aggregation and interaction of annexin A2 and CD11b, which in turn activates ILK, phosphorylates IκB, and promotes NF-κB-mediated macrophage M2 to M1 phenotypic change, leading to increased renal inflammation.

Candidate Homo sapiens genes, from OCR of the figure and alias matching: HADHA, PLAT, ILK, CSF2RA, RELA, SYT1, GORASP1, WNK1
